One subsystem of Parageobacillus thermoglucosidasius NCIMB 11955 genome-scale model (BioModels BIOMD0000001084), a genome-scale metabolic model of Parageobacillus thermoglucosidasius: 58 reactions and 43 genes.

- H2O + L-Aspartate + Oxygen → Ammonium + H2O2 + Oxaloacetate in the cytosol. L-Aspartic acid:oxygen oxidoreductase (deaminating) (EC 1.4.3.2, 1.4.3.16), encoded by RTMO03769.
- H2O + NAD+ + Acetaldehyde → Acetate + NADH + 2 H+ in the cytosol. Acetaldehyde:NAD+ oxidoreductase (EC 1.2.1.3), encoded by RTMO02613 or RTMO03923 or RTMO02577 or RTMO02625 or RTMO03151 or RTMO00551 or RTMO01884.
- Succinyl-CoA + 5 H+ → L-Methylmalonyl-CoA in the cytosol. (R)-Methylmalonyl-CoA CoA-carbonylmutase (EC 5.4.99.2), encoded by RTMO04208 or RTMO03806 or RTMO01135.
- (S)-2-Methyl-3-oxopropanoyl-CoA + 4 H+ ⇌ L-Methylmalonyl-CoA in the cytosol. Methylmalonyl-CoA epimerase (EC 5.1.99.1), encoded by RTMO01130.
- (S)-Methylmalonate semialdehyde + CoA + NAD+ → CO2 + NADH + Propanoyl-CoA in the cytosol. (S)-Methylmalonate semialdehyde:NAD+ oxidoreductase (CoA-propanoylating) (EC 1.2.1.27), encoded by RTMO01648 or RTMO01382.
- FAD + 3 H+ + Propanoyl-CoA ⇌ Propenoyl-CoA + FADH2 in the cytosol. propanoyl-CoA:electron-transfer flavoprotein 2,3-oxidoreductase (EC 1.3.8.7), encoded by RTMO01925 or RTMO01260.
- ATP + HCO3- + Propanoyl-CoA → (S)-2-Methyl-3-oxopropanoyl-CoA + H+ + ADP + Orthophosphate in the cytosol. propanoyl-CoA:carbon-dioxide ligase (ADP-forming) (EC 6.4.1.3), encoded by RTMO03335 or RTMO03340.
- Butanoyl-CoA + FAD → Crotonoyl-CoA + FADH2 in the cytosol. butanoyl-CoA:electron-transfer flavoprotein 2,3-oxidoreductase (EC 1.3.8.1), encoded by RTMO02304 or RTMO01260 or RTMO00865 or RTMO01925.
- H2O + Crotonoyl-CoA + 3 H+ → 3-Hydroxybutanoyl-CoA in the cytosol. enoyl-CoA hydratase (EC 4.2.1.17), encoded by RTMO02614 or RTMO01440 or RTMO02615 or RTMO02306.
- (S)-3-Hydroxybutanoyl-CoA ⇌ H2O + Crotonoyl-CoA in the cytosol. (S)-3-hydroxybutanoyl-CoA hydro-lyase (EC 4.2.1.17), encoded by RTMO05997.
- (S)-3-Hydroxy-3-methylglutaryl-CoA → Acetoacetate + Acetyl-CoA + H+ in the cytosol. (S)-3-hydroxy-3-methylglutaryl-CoA acetoacetate-lyase (acetyl-CoA-forming) (EC 4.1.3.4), encoded by RTMO03337.
- CoA + Acetoacetate + ATP + H+ → Pyrophosphate + AMP + Acetoacetyl-CoA in the cytosol. Acetoacetate:CoA ligase (AMP-forming) (EC 6.2.1.16), encoded by RTMO01944.
- 2 Acetyl-CoA + H+ ⇌ CoA + Acetoacetyl-CoA in the cytosol. Acetyl-CoA:acetyl-CoA C-acetyltransferase (EC 2.3.1.9), encoded by RTMO01628 or RTMO00176.
- NAD+ + (S)-3-Hydroxybutanoyl-CoA ⇌ Acetoacetyl-CoA + NADH + H+ in the cytosol. (S)-3-Hydroxybutanoyl-CoA:NAD+ oxidoreductase (EC 1.1.1.35), encoded by RTMO02306.
- Butanoyl-CoA + Acetyl-CoA ⇌ CoA + 3-Oxohexanoyl-CoA in the cytosol. butanoyl-CoA:acetyl-CoA C-butanoyltransferase (EC 2.3.1.9, 2.3.1.16), encoded by RTMO02611 or RTMO00176 or RTMO02305 or RTMO01628 or RTMO03780.
- (S)-Hydroxyhexanoyl-CoA + NAD+ ⇌ 3-Oxohexanoyl-CoA + NADH + H+ in the cytosol. (S)-hydroxyhexanoyl-CoA:NAD+ oxidoreductase (EC 1.1.1.35, 1.1.1.211), encoded by RTMO02306.
- Acetyl-CoA + Octanoyl-CoA ⇌ CoA + 3-Oxodecanoyl-CoA in the cytosol. Octanoyl-CoA:acetyl-CoA C-acyltransferase (EC 2.3.1.16), encoded by RTMO02305 or RTMO02611 or RTMO03780.
- (S)-Hydroxydecanoyl-CoA + NAD+ ⇌ 3-Oxodecanoyl-CoA + NADH + H+ in the cytosol. (S)-hydroxydecanoyl-CoA:NAD+ oxidoreductase (EC 1.1.1.35, 1.1.1.211), encoded by RTMO02306.
- Acetyl-CoA + Lauroyl-CoA ⇌ CoA + 3-Oxotetradecanoyl-CoA in the cytosol. Lauroyl-CoA:acetyl-CoA C-acyltransferase (EC 2.3.1.16), encoded by RTMO02305 or RTMO02611 or RTMO03780.
- (S)-3-Hydroxytetradecanoyl-CoA + NAD+ ⇌ 3-Oxotetradecanoyl-CoA + NADH + H+ in the cytosol. (S)-3-Hydroxytetradecanoyl-CoA:NAD+ oxidoreductase (EC 1.1.1.35, 1.1.1.211), encoded by RTMO02306.
- Decanoyl-CoA + Acetyl-CoA ⇌ CoA + 3-Oxododecanoyl-CoA in the cytosol. Decanoyl-CoA:acetyl-CoA C-acyltransferase (EC 2.3.1.16), encoded by RTMO02611 or RTMO03780 or RTMO02305.
- (S)-3-Hydroxydodecanoyl-CoA + NAD+ ⇌ 3-Oxododecanoyl-CoA + NADH + H+ in the cytosol. (S)-3-hydroxydodecanoyl-CoA:NAD+ oxidoreductase (EC 1.1.1.35, 1.1.1.211), encoded by RTMO02306.
- Hexanoyl-CoA + Acetyl-CoA ⇌ CoA + 3-Oxooctanoyl-CoA in the cytosol. Hexanoyl-CoA:acetyl-CoA C-acyltransferase (EC 2.3.1.16), encoded by RTMO02305 or RTMO03780 or RTMO02611.
- (S)-Hydroxyoctanoyl-CoA + NAD+ ⇌ 3-Oxooctanoyl-CoA + NADH + H+ in the cytosol. (S)-hydroxyoctanoyl-CoA:NAD+ oxidoreductase (EC 1.1.1.35, 1.1.1.211), encoded by RTMO02306.
- H2O + NAD+ + D-Glyceraldehyde ⇌ D-Glycerate + NADH + 2 H+ in the cytosol. D-Glyceraldehyde:NAD+ oxidoreductase (EC 1.2.1.3), encoded by RTMO02625 or RTMO02613 or RTMO01884 or RTMO03151 or RTMO00551 or RTMO03923 or RTMO02577.
- H2O + 4-Aminobutanal + NADP+ → 4-Aminobutanoate + NADPH + 2 H+ in the cytosol. 4-Aminobutyraldehyde:NAD+ oxidoreductase (EC 1.2.1.3), encoded by RTMO03923 or RTMO02577 or RTMO02613 or RTMO03151 or RTMO02625 or RTMO01884 or RTMO00551.
- NAD+ + 3-Hydroxy-2-methylpropanoate ⇌ 2-Methyl-3-oxopropanoate + NADH + H+ in the cytosol. 3-Hydroxy-2-methylpropanoate:NAD+ oxidoreductase (EC 1.1.1.31), encoded by RTMO00869 or RTMO01838.
- CoA + 2-Methyl-3-oxopropanoate + NAD+ + H+ → CO2 + NADH + Propanoyl-CoA in the cytosol. 2-Methyl-3-oxopropanoate:NAD+ oxidoreductase (CoA-propanoylating) (EC 1.2.1.27), encoded by RTMO01648 or RTMO01382.
- Dihydrolipoylprotein + NAD+ → Lipoylprotein + NADH + H+ in the cytosol. dihydrolipoylprotein:NAD+ oxidoreductase (EC 1.8.1.4), encoded by RTMO00135 or RTMO01152 or RTMO00827.
- H2O + (S)-Methylmalonate semialdehyde + NAD+ → Methylmalonate + NADH + H+ in the cytosol. (S)-Methylmalonate semialdehyde:NAD+ oxidoreductase (EC 1.2.1.3), encoded by RTMO03151 or RTMO00551 or RTMO03923 or RTMO02577 or RTMO02625 or RTMO02613 or RTMO01884.
- Methylmalonate + CoA + ATP + 3 H+ → L-Methylmalonyl-CoA + Pyrophosphate + AMP in the cytosol. methylmalonate:CoA ligase (AMP-forming) (EC 6.2.1.-), encoded by RTMO00000.
- (S)-3-Hydroxydodecanoyl-CoA ⇌ H2O + 2-trans-Dodecenoyl-CoA in the cytosol. (S)-3-Hydroxydodecanoyl-CoA hydro-lyase (EC 4.2.1.17, 4.2.1.74), encoded by RTMO02614 or RTMO02615 or RTMO02306 or RTMO01440.
- NAD+ + (2S,3S)-3-Hydroxy-2-methylbutanoyl-CoA ⇌ NADH + H+ + 2-Methylacetoacetyl-CoA in the cytosol. (2S,3S)-3-hydroxy-2-methylbutanoyl-CoA:NAD+ oxidoreductase (EC 1.1.1.178), encoded by RTMO02306.
- CoA + 2-Methylacetoacetyl-CoA → Acetyl-CoA + Propanoyl-CoA in the cytosol. acetyl-CoA:propanoyl-CoA 2-C-acetyltransferase (EC 2.3.1.9, 2.3.1.16), encoded by RTMO00176 or RTMO02611 or RTMO02305 or RTMO03780 or RTMO01628.
- (2S,3S)-3-Hydroxy-2-methylbutanoyl-CoA → H2O + 2-Methylbut-2-enoyl-CoA in the cytosol. (2S,3S)-3-Hydroxy-2-methylbutanoyl-CoA hydro-liase (EC 4.2.1.17), encoded by RTMO02614 or RTMO02615 or RTMO02306 or RTMO01440.
- (S)-2-Methylbutanoyl-CoA + FAD ⇌ FADH2 + 3 H+ + 2-Methylbut-2-enoyl-CoA in the cytosol. (S)-2-methylbutanoyl-CoA:acceptor 2,3-oxidoreductase (EC 1.3.8.1, 1.3.8.7, 1.3.99.12), encoded by RTMO01260 or RTMO01925.
- (S)-3-Hydroxyhexadecanoyl-CoA + NAD+ ⇌ 3-Oxopalmitoyl-CoA + NADH + H+ in the cytosol. (S)-3-Hydroxyhexadecanoyl-CoA:NAD+ oxidoreductase (EC 1.1.1.35, 1.1.1.211), encoded by RTMO02306.
- (S)-3-Hydroxyhexadecanoyl-CoA ⇌ H2O + trans-Hexadec-2-enoyl-CoA in the cytosol. (S)-3-Hydroxyhexadecanoyl-CoA hydro-lyase (EC 4.2.1.17, 4.2.1.74), encoded by RTMO01440 or RTMO02306 or RTMO02614 or RTMO02615.
- (S)-3-Hydroxytetradecanoyl-CoA ⇌ H2O + trans-Tetradec-2-enoyl-CoA in the cytosol. (S)-3-Hydroxytetradecanoyl-CoA hydro-lyase (EC 4.2.1.17, 4.2.1.74), encoded by RTMO02614 or RTMO01440 or RTMO02306 or RTMO02615.
- (S)-Hydroxydecanoyl-CoA + 3 H+ ⇌ trans-Dec-2-enoyl-CoA + H2O in the cytosol. (S)-Hydroxydecanoyl-CoA hydro-lyase (EC 4.2.1.17, 4.2.1.74), encoded by RTMO02306 or RTMO01440 or RTMO02614 or RTMO02615.
- (S)-Hydroxyoctanoyl-CoA ⇌ H2O + trans-Oct-2-enoyl-CoA in the cytosol. (S)-Hydroxyoctanoyl-CoA hydro-lyase (EC 4.2.1.17, 4.2.1.74), encoded by RTMO02614 or RTMO02306 or RTMO02615 or RTMO01440.
- (S)-Hydroxyhexanoyl-CoA ⇌ H2O + trans-Hex-2-enoyl-CoA in the cytosol. (S)-Hydroxyhexanoyl-CoA hydro-lyase (EC 4.2.1.17, 4.2.1.74), encoded by RTMO01440 or RTMO02614 or RTMO02306 or RTMO02615.
- H2O + L-Leucine + NAD+ → Ammonium + 4-Methyl-2-oxopentanoate + NADH + H+ in the cytosol. L-leucine:NAD+ oxidoreductase (deaminating) (EC 1.4.1.9), encoded by RTMO01154.
- 4-Methyl-2-oxopentanoate + L-Glutamate → L-Leucine + 2-Oxoglutarate in the cytosol. L-Leucine:2-oxoglutarate aminotransferase (EC 2.6.1.6, 2.6.1.42), encoded by RTMO02713.
- 3-Methyl-2-oxobutanoic + L-Glutamate ⇌ L-Valine + 2-Oxoglutarate in the cytosol. L-Valine:2-oxoglutarate aminotransferase (EC 2.6.1.42), encoded by RTMO02713.
- L-Glutamate + (S)-3-Methyl-2-oxopentanoic ⇌ 2-Oxoglutarate + L-Isoleucine in the cytosol. L-Isoleucine:2-oxoglutarate aminotransferase (EC 2.6.1.42), encoded by RTMO02713.
- H2O + L-Isoleucine + NAD+ → Ammonium + (S)-3-Methyl-2-oxopentanoic + NADH + H+ in the cytosol. L-Isoleucine:NAD+ oxidoreductase(deaminating) (EC 1.4.1.9), encoded by RTMO01154.
- (S)-3-Methyl-2-oxopentanoic + Thiamine diphosphate + H+ → CO2 + 2-Methyl-1-hydroxybutyl-ThPP in the cytosol. 3-methyl-2-oxobutanoate dehydrogenase (2-methylpropanoyl-transferring) (EC 1.2.4.4), encoded by RTMO01150 or RTMO01149.
- Enzyme N6-(lipoyl)lysine + 2-Methyl-1-hydroxybutyl-ThPP → S-(2-Methylbutanoyl)-dihydrolipoamide-E + Thiamine diphosphate in the cytosol. 3-methyl-2-oxobutanoate dehydrogenase (2-methylpropanoyl-transferring) (EC 1.2.4.4), encoded by RTMO01150 or RTMO01149.
- S-(2-Methylbutanoyl)-dihydrolipoamide-E + CoA + 4 H+ → Dihydrolipoamide-E + (S)-2-Methylbutanoyl-CoA in the cytosol. (S)-2-methylbutanoyl-CoA:enzyme N6-(dihydrolipoyl)lysine S-(2-methylbutanoyl)transferase (EC 2.3.1.168), encoded by RTMO01147.
- Dihydrolipoamide-E + NAD+ ⇌ Enzyme N6-(lipoyl)lysine + NADH + H+ in the cytosol. enzyme N6-(dihydrolipoyl)lysine:NAD+ oxidoreductase (EC 1.8.1.4), encoded by RTMO00135 or RTMO00827 or RTMO01152.
- Enzyme N6-(lipoyl)lysine + 2-Methyl-1-hydroxypropyl-ThPP → Enzyme N6-(S-[2-methylpropanoyl]dihydrolipoyl)lysine + Thiamine diphosphate in the cytosol. 3-methyl-2-oxobutanoate dehydrogenase (2-methylpropanoyl-transferring) (EC 1.2.4.4), encoded by RTMO01150 or RTMO01149.
- CoA + Enzyme N6-(S-[2-methylpropanoyl]dihydrolipoyl)lysine + H+ → Dihydrolipoamide-E + 2-Methylpropanoyl-CoA in the cytosol. 2-methylpropanoyl-CoA:enzyme N6-(dihydrolipoyl)lysine S-(2-methylpropanoyl)transferase (EC 2.3.1.168), encoded by RTMO01147.
- 3-Methyl-2-oxobutanoic + Thiamine diphosphate + H+ → CO2 + 2-Methyl-1-hydroxypropyl-ThPP in the cytosol. 3-methyl-2-oxobutanoate dehydrogenase (2-methylpropanoyl-transferring) (EC 1.2.4.4), encoded by RTMO01150 or RTMO01149.
- 4-Methyl-2-oxopentanoate + Thiamine diphosphate + H+ → CO2 + 3-Methyl-1-hydroxybutyl-ThPP in the cytosol. 3-methyl-2-oxobutanoate dehydrogenase (2-methylpropanoyl-transferring) (EC 1.2.4.4), encoded by RTMO01149 or RTMO01150.
- Enzyme N6-(lipoyl)lysine + 3-Methyl-1-hydroxybutyl-ThPP → [Dihydrolipoyllysine-residue-(2-methylpropanoyl)transferase]-S-(3-methylbutanoyl)dihydrolipoyllysine + Thiamine diphosphate in the cytosol. 3-methyl-2-oxobutanoate dehydrogenase (2-methylpropanoyl-transferring) (EC 1.2.4.4), encoded by RTMO01150 or RTMO01149.
- CoA + [Dihydrolipoyllysine-residue-(2-methylpropanoyl)transferase]-S-(3-methylbutanoyl)dihydrolipoyllysine + H+ → Dihydrolipoamide-E + 3-Methylbutanoyl-CoA in the cytosol. 3-methylbutanoyl-CoA:enzyme N6-(dihydrolipoyl)lysine S-(3-methylbutanoyl)transferase (EC 2.3.1.168), encoded by RTMO01147.
- H2O + L-Valine + NAD+ → Ammonium + 3-Methyl-2-oxobutanoic + NADH + H+ in the cytosol. L-valine:NAD+ oxidoreductase(deaminating) (EC 1.4.1.23), encoded by RTMO01154.

Subsystem: 00280 - Valine, leucine and isoleucine degradation